# GPR6, G protein-coupled receptor 6 (Homo sapiens)

Lipid-related gene in the LIPID MAPS Proteome Database (LMP005782). Gene ID 2830. UniProt P46095.

Synonyms: -
Map Location: 6q21
Function: Orphan receptor with constitutive G(s) signaling activity that activate cyclic AMP. Promotes neurite outgrowth and blocks myelin inhibition in neurons (By similarity).
Similarity: Belongs to the G-protein coupled receptor 1 family.
Subcellular Location: Cell membrane ; Multi-pass membrane protein . Note=Detected in the intracellular compartments. It is currently unclear whether this is a cell surface or intracellular receptor.
GO function: G-protein coupled receptor activity (TAS)
GO process: G-protein coupled receptor signaling pathway (TAS)
GO component: integral component of plasma membrane (TAS)
Domains: G protein-coupled receptor 3/6/12 orphan; G protein-coupled receptor 6; G protein-coupled receptor, rhodopsin-like; GPCR, rhodopsin-like, 7TM